Glycerol-3-phosphate dehydrogenase [NAD(P)+] (gpsA, b3608, UniProt P0A6S7); also called NAD(P)H-dependent glycerol-3-phosphate dehydrogenase (part 3 of 3)

Organism: Escherichia coli K-12 MG1655

Pathways
phospholipid biosynthesis CL(15:0cyclo/19:0cycv8c/16:1(9Z)/19:0cycv8c) (PW001192); phospholipid biosynthesis CL(15:0cyclo/19:0cycv8c/17:0cycw7c/15:0cyclo) (PW001193); phospholipid biosynthesis CL(15:0cyclo/19:0cycv8c/17:0cycw7c/17:0cycw7c) (PW001195); phospholipid biosynthesis CL(15:0cyclo/19:0cycv8c/18:1(9Z)/18:1(9Z)) (PW001196); phospholipid biosynthesis CL(15:0cyclo/19:0cycv8c/18:1(9Z)/19:0cycv8c) (PW001197); phospholipid biosynthesis CL(15:0cyclo/19:0cycv8c/19:0cycv8c/14:0) (PW001198); phospholipid biosynthesis CL(15:0cyclo/19:0cycv8c/19:0cycv8c/15:0cyclo) (PW001199); phospholipid biosynthesis CL(15:0cyclo/19:0cycv8c/19:0cycv8c/16:0) (PW001200); phospholipid biosynthesis CL(15:0cyclo/19:0cycv8c/19:0cycv8c/16:1(9Z)) (PW001201); phospholipid biosynthesis CL(15:0cyclo/19:0cycv8c/19:0cycv8c/18:1(9Z)) (PW001202); phospholipid biosynthesis CL(15:0cyclo/19:0cycv8c/19:0cycv8c/19:0cycv8c) (PW001203); phospholipid biosynthesis CL(16:0/14:0/14:0/14:0) (PW001204); phospholipid biosynthesis CL(16:0/14:0/14:0/16:0) (PW001205); phospholipid biosynthesis CL(16:0/14:0/14:0/16:1(9Z)) (PW001206); phospholipid biosynthesis CL(16:0/14:0/14:0/18:1(9Z)) (PW001207); phospholipid biosynthesis CL(16:0/14:0/14:0/19:0cycv8c) (PW001208); phospholipid biosynthesis CL(16:0/14:0/16:0/14:0) (PW001209); phospholipid biosynthesis CL(16:0/14:0/16:1(9Z)/14:0) (PW001213); phospholipid biosynthesis CL(16:0/14:0/16:1(9Z)/16:1(9Z)) (PW001214); phospholipid biosynthesis CL(16:0/14:0/17:0cycw7c/17:0cycw7c) (PW001215); phospholipid biosynthesis CL(16:0/14:0/18:1(9Z)/14:0) (PW001216); phospholipid biosynthesis CL(16:0/14:0/18:1(9Z)/18:1(9Z)) (PW001217); phospholipid biosynthesis CL(16:0/14:0/19:0cycv8c/14:0) (PW001218); phospholipid biosynthesis CL(16:0/14:0/19:0cycv8c/19:0cycv8c) (PW001219); phospholipid biosynthesis CL(16:0/15:0cyclo/14:0/15:0cyclo) (PW001220); phospholipid biosynthesis CL(16:0/15:0cyclo/15:0cyclo/14:0) (PW001221); phospholipid biosynthesis CL(16:0/15:0cyclo/15:0cyclo/16:1(9Z)) (PW001222); phospholipid biosynthesis CL(16:0/15:0cyclo/15:0cyclo/17:0cycw7c) (PW001223); phospholipid biosynthesis CL(16:0/15:0cyclo/15:0cyclo/18:1(9Z)) (PW001224); phospholipid biosynthesis CL(16:0/15:0cyclo/15:0cyclo/19:0cycv8c) (PW001225); phospholipid biosynthesis CL(16:0/15:0cyclo/16:0/16:0) (PW001226); phospholipid biosynthesis CL(16:0/15:0cyclo/16:0/16:1(9Z)) (PW001227); phospholipid biosynthesis CL(16:0/15:0cyclo/16:0/17:0cycw7c) (PW001228); phospholipid biosynthesis CL(16:0/15:0cyclo/16:0/18:1(9Z)) (PW001229); phospholipid biosynthesis CL(16:0/15:0cyclo/16:0/19:0cycv8c) (PW001230); phospholipid biosynthesis CL(16:0/15:0cyclo/16:1(9Z)/15:0cyclo) (PW001231); phospholipid biosynthesis CL(16:0/15:0cyclo/16:1(9Z)/16:0) (PW001232); phospholipid biosynthesis CL(16:0/15:0cyclo/16:1(9Z)/16:1(9Z)) (PW001235); phospholipid biosynthesis CL(16:0/15:0cyclo/17:0cycw7c/15:0cyclo) (PW001236); phospholipid biosynthesis CL(16:0/15:0cyclo/17:0cycw7c/16:0) (PW001237); phospholipid biosynthesis CL(16:0/15:0cyclo/17:0cycw7c/17:0cycw7c) (PW001238); phospholipid biosynthesis CL(16:0/15:0cyclo/18:1(9Z)/15:0cyclo) (PW001239); phospholipid biosynthesis CL(16:0/15:0cyclo/18:1(9Z)/16:0) (PW001242); phospholipid biosynthesis CL(16:0/15:0cyclo/18:1(9Z)/18:1(9Z)) (PW001243); phospholipid biosynthesis CL(16:0/15:0cyclo/19:0cycv8c/15:0cyclo) (PW001245); phospholipid biosynthesis CL(16:0/15:0cyclo/19:0cycv8c/16:0) (PW001246); phospholipid biosynthesis CL(16:0/15:0cyclo/19:0cycv8c/19:0cycv8c) (PW001247); phospholipid biosynthesis CL(16:0/16:0/14:0/14:0) (PW001250); phospholipid biosynthesis CL(16:0/16:0/14:0/16:1(9Z)) (PW001252); phospholipid biosynthesis CL(16:0/16:0/14:0/17:0cycw7c) (PW001254); phospholipid biosynthesis CL(16:0/16:0/14:0/18:1(9Z)) (PW001255); phospholipid biosynthesis CL(16:0/16:0/14:0/19:0cycv8c) (PW001256); phospholipid biosynthesis CL(16:0/16:0/16:0/17:0cycw7c) (PW001257); phospholipid biosynthesis CL(16:0/16:0/16:0/18:1(9Z)) (PW001258); phospholipid biosynthesis CL(16:0/16:0/16:0/19:0cycv8c) (PW001259); phospholipid biosynthesis CL(16:0/16:0/16:1(9Z)/14:0) (PW001260); phospholipid biosynthesis CL(16:0/16:0/16:1(9Z)/15:0cyclo) (PW001261); phospholipid biosynthesis CL(16:0/16:0/16:1(9Z)/16:0) (PW001264); phospholipid biosynthesis CL(16:0/16:0/16:1(9Z)/16:1(9Z)) (PW001265); phospholipid biosynthesis CL(16:0/16:0/16:1(9Z)/17:0cycw7c) (PW001267); phospholipid biosynthesis CL(16:0/16:0/16:1(9Z)/18:1(9Z)) (PW001268); phospholipid biosynthesis CL(16:0/16:0/16:1(9Z)/19:0cycv8c) (PW001269); phospholipid biosynthesis CL(16:0/16:0/17:0cycw7c/14:0) (PW001270); phospholipid biosynthesis CL(16:0/16:0/17:0cycw7c/15:0cyclo) (PW001271); phospholipid biosynthesis CL(16:0/16:0/17:0cycw7c/16:0) (PW001272); phospholipid biosynthesis CL(16:0/16:0/17:0cycw7c/16:1(9Z)) (PW001273); phospholipid biosynthesis CL(16:0/16:0/17:0cycw7c/17:0cycw7c) (PW001274); phospholipid biosynthesis CL(16:0/16:0/17:0cycw7c/18:1(9Z)) (PW001277); phospholipid biosynthesis CL(16:0/16:0/17:0cycw7c/19:0cycv8c) (PW001278); phospholipid biosynthesis CL(16:0/16:0/18:1(9Z)/14:0) (PW001266); phospholipid biosynthesis CL(16:0/16:0/18:1(9Z)/15:0cyclo) (PW001279); phospholipid biosynthesis CL(16:0/16:0/18:1(9Z)/16:0) (PW001280); phospholipid biosynthesis CL(16:0/16:0/18:1(9Z)/16:1(9Z)) (PW001281); phospholipid biosynthesis CL(16:0/16:0/18:1(9Z)/17:0cycw7c) (PW001282); phospholipid biosynthesis CL(16:0/16:0/18:1(9Z)/18:1(9Z)) (PW001283); phospholipid biosynthesis CL(16:0/16:0/18:1(9Z)/19:0cycv8c) (PW001284); phospholipid biosynthesis CL(16:0/16:0/19:0cycv8c/14:0) (PW001285); phospholipid biosynthesis CL(16:0/16:0/19:0cycv8c/15:0cyclo) (PW001286); phospholipid biosynthesis CL(16:0/16:0/19:0cycv8c/16:0) (PW001287); phospholipid biosynthesis CL(16:0/16:0/19:0cycv8c/16:1(9Z)) (PW001288); phospholipid biosynthesis CL(16:0/16:0/19:0cycv8c/17:0cycw7c) (PW001289); phospholipid biosynthesis CL(16:0/16:0/19:0cycv8c/18:1(9Z)) (PW001290); phospholipid biosynthesis CL(16:0/16:1(9Z)/14:0/14:0) (PW001293); phospholipid biosynthesis CL(16:0/16:1(9Z)/14:0/16:0) (PW001294); phospholipid biosynthesis CL(16:0/16:1(9Z)/14:0/16:1(9Z)) (PW001295); phospholipid biosynthesis CL(16:0/16:1(9Z)/16:0/14:0) (PW001296); phospholipid biosynthesis CL(16:0/16:1(9Z)/16:0/16:1(9Z)) (PW001297); phospholipid biosynthesis CL(16:0/16:1(9Z)/16:0/17:0cycw7c) (PW001303); phospholipid biosynthesis CL(16:0/16:1(9Z)/16:0/18:1(9Z)) (PW001305); phospholipid biosynthesis CL(16:0/16:1(9Z)/16:0/19:0cycv8c) (PW001306); phospholipid biosynthesis CL(16:0/16:1(9Z)/16:1(9Z)/14:0) (PW001307); phospholipid biosynthesis CL(16:0/16:1(9Z)/16:1(9Z)/16:0) (PW001308); phospholipid biosynthesis CL(16:0/16:1(9Z)/16:1(9Z)/16:1(9Z)) (PW001311); phospholipid biosynthesis CL(16:0/16:1(9Z)/16:1(9Z)/17:0cycw7c) (PW001312); phospholipid biosynthesis CL(16:0/16:1(9Z)/16:1(9Z)/18:1(9Z)) (PW001313); phospholipid biosynthesis CL(16:0/16:1(9Z)/17:0cycw7c/16:0) (PW001315); phospholipid biosynthesis CL(16:0/16:1(9Z)/17:0cycw7c/16:1(9Z)) (PW001325); phospholipid biosynthesis CL(16:0/16:1(9Z)/17:0cycw7c/17:0cycw7c) (PW001327); phospholipid biosynthesis CL(16:0/16:1(9Z)/18:1(9Z)/16:0) (PW001328); phospholipid biosynthesis CL(16:0/16:1(9Z)/18:1(9Z)/16:1(9Z)) (PW001329); phospholipid biosynthesis CL(16:0/16:1(9Z)/18:1(9Z)/18:1(9Z)) (PW001330); phospholipid biosynthesis CL(16:0/16:1(9Z)/19:0cycv8c/16:0) (PW001335); phospholipid biosynthesis CL(16:0/16:1(9Z)/19:0cycv8c/16:1(9Z)) (PW001336); phospholipid biosynthesis CL(16:0/16:1(9Z)/19:0cycv8c/19:0cycv8c) (PW001337); phospholipid biosynthesis CL(16:0/17:0cycw7c/14:0/16:0) (PW001338); phospholipid biosynthesis CL(16:0/17:0cycw7c/14:0/17:0cycw7c) (PW001339); phospholipid biosynthesis CL(16:0/17:0cycw7c/16:0/14:0) (PW001342); phospholipid biosynthesis CL(16:0/17:0cycw7c/16:0/17:0cycw7c) (PW001343); phospholipid biosynthesis CL(16:0/17:0cycw7c/16:1(9Z)/16:1(9Z)) (PW001344); phospholipid biosynthesis CL(16:0/17:0cycw7c/16:1(9Z)/17:0cycw7c) (PW001345); phospholipid biosynthesis CL(16:0/17:0cycw7c/17:0cycw7c/14:0) (PW001346); phospholipid biosynthesis CL(16:0/17:0cycw7c/17:0cycw7c/16:1(9Z)) (PW001347); phospholipid biosynthesis CL(16:0/17:0cycw7c/17:0cycw7c/17:0cycw7c) (PW001351); phospholipid biosynthesis CL(16:0/17:0cycw7c/17:0cycw7c/18:1(9Z)) (PW001348); phospholipid biosynthesis CL(16:0/17:0cycw7c/17:0cycw7c/19:0cycv8c) (PW001349); phospholipid biosynthesis CL(16:0/17:0cycw7c/18:1(9Z)/17:0cycw7c) (PW001350); phospholipid biosynthesis CL(16:0/17:0cycw7c/18:1(9Z)/18:1(9Z)) (PW001352); phospholipid biosynthesis CL(16:0/17:0cycw7c/19:0cycv8c/17:0cycw7c) (PW001353); phospholipid biosynthesis CL(16:0/17:0cycw7c/19:0cycv8c/19:0cycv8c) (PW001354); phospholipid biosynthesis CL(16:0/18:1(9Z)/14:0/14:0) (PW001355); phospholipid biosynthesis CL(16:0/18:1(9Z)/14:0/16:0) (PW001356); phospholipid biosynthesis CL(16:0/18:1(9Z)/14:0/18:1(9Z)) (PW001357); phospholipid biosynthesis CL(16:0/18:1(9Z)/16:0/14:0) (PW001358); phospholipid biosynthesis CL(16:0/18:1(9Z)/16:0/17:0cycw7c) (PW001359); phospholipid biosynthesis CL(16:0/18:1(9Z)/16:0/18:1(9Z)) (PW001360); phospholipid biosynthesis CL(16:0/18:1(9Z)/16:0/19:0cycv8c) (PW001361); phospholipid biosynthesis CL(16:0/18:1(9Z)/16:1(9Z)/16:1(9Z)) (PW001362); phospholipid biosynthesis CL(16:0/18:1(9Z)/16:1(9Z)/18:1(9Z)) (PW001363); phospholipid biosynthesis CL(16:0/18:1(9Z)/17:0cycw7c/16:0) (PW001364); phospholipid biosynthesis CL(16:0/18:1(9Z)/17:0cycw7c/17:0cycw7c) (PW001365); phospholipid biosynthesis CL(16:0/18:1(9Z)/17:0cycw7c/18:1(9Z)) (PW001366); phospholipid biosynthesis CL(16:0/18:1(9Z)/18:1(9Z)/14:0) (PW001367); phospholipid biosynthesis CL(16:0/18:1(9Z)/18:1(9Z)/16:0) (PW001368); phospholipid biosynthesis CL(16:0/18:1(9Z)/18:1(9Z)/16:1(9Z)) (PW001369); phospholipid biosynthesis CL(16:0/18:1(9Z)/18:1(9Z)/17:0cycw7c) (PW001370); phospholipid biosynthesis CL(16:0/18:1(9Z)/18:1(9Z)/18:1(9Z)) (PW001371); phospholipid biosynthesis CL(16:0/18:1(9Z)/18:1(9Z)/19:0cycv8c) (PW001378); phospholipid biosynthesis CL(16:0/18:1(9Z)/19:0cycv8c/16:0) (PW001379); phospholipid biosynthesis CL(16:0/18:1(9Z)/19:0cycv8c/18:1(9Z)) (PW001380); phospholipid biosynthesis CL(16:0/18:1(9Z)/19:0cycv8c/19:0cycv8c) (PW001381); phospholipid biosynthesis CL(16:0/19:0cycv8c/14:0/14:0) (PW001382); phospholipid biosynthesis CL(16:0/19:0cycv8c/14:0/16:0) (PW001389); phospholipid biosynthesis CL(16:0/19:0cycv8c/14:0/19:0cycv8c) (PW001390); phospholipid biosynthesis CL(16:0/19:0cycv8c/16:0/14:0) (PW001391); phospholipid biosynthesis CL(16:0/19:0cycv8c/16:0/17:0cycw7c) (PW001392); phospholipid biosynthesis CL(16:0/19:0cycv8c/16:1(9Z)/16:1(9Z)) (PW001393); phospholipid biosynthesis CL(16:0/19:0cycv8c/16:1(9Z)/19:0cycv8c) (PW001398); phospholipid biosynthesis CL(16:0/19:0cycv8c/17:0cycw7c/16:0) (PW001399); phospholipid biosynthesis CL(16:0/19:0cycv8c/17:0cycw7c/17:0cycw7c) (PW001400); phospholipid biosynthesis CL(16:0/19:0cycv8c/17:0cycw7c/19:0cycv8c) (PW001401); phospholipid biosynthesis CL(16:0/19:0cycv8c/18:1(9Z)/18:1(9Z)) (PW001402); phospholipid biosynthesis CL(16:0/19:0cycv8c/18:1(9Z)/19:0cycv8c) (PW001409); phospholipid biosynthesis CL(16:0/19:0cycv8c/19:0cycv8c/14:0) (PW001410); phospholipid biosynthesis CL(16:0/19:0cycv8c/19:0cycv8c/16:1(9Z)) (PW001411); phospholipid biosynthesis CL(16:0/19:0cycv8c/19:0cycv8c/17:0cycw7c) (PW001412); phospholipid biosynthesis CL(16:0/19:0cycv8c/19:0cycv8c/18:1(9Z)) (PW001413); phospholipid biosynthesis CL(16:1(9Z)/14:0/14:0/16:1(9Z)) (PW001416); phospholipid biosynthesis CL(16:1(9Z)/14:0/14:0/18:1(9Z)) (PW001417); phospholipid biosynthesis CL(16:1(9Z)/14:0/14:0/19:0cycv8c) (PW001418); phospholipid biosynthesis CL(16:1(9Z)/14:0/16:1(9Z)/14:0) (PW001419); phospholipid biosynthesis CL(16:1(9Z)/14:0/17:0cycw7c/17:0cycw7c) (PW001421); phospholipid biosynthesis CL(16:1(9Z)/14:0/18:1(9Z)/14:0) (PW001425); phospholipid biosynthesis CL(16:1(9Z)/14:0/18:1(9Z)/18:1(9Z)) (PW001427); phospholipid biosynthesis CL(16:1(9Z)/14:0/19:0cycv8c/14:0) (PW001429); phospholipid biosynthesis CL(16:1(9Z)/14:0/19:0cycv8c/19:0cycv8c) (PW001430); phospholipid biosynthesis CL(16:1(9Z)/15:0cyclo/14:0/15:0cyclo) (PW001431); phospholipid biosynthesis CL(16:1(9Z)/15:0cyclo/14:0/16:1(9Z)) (PW001437); phospholipid biosynthesis CL(16:1(9Z)/15:0cyclo/15:0cyclo/14:0) ) (PW001724); phospholipid biosynthesis CL(16:1(9Z)/15:0cyclo/15:0cyclo/17:0cycw7c) (PW001440); phospholipid biosynthesis CL(16:1(9Z)/15:0cyclo/15:0cyclo/18:1(9Z)) (PW001441); phospholipid biosynthesis CL(16:1(9Z)/15:0cyclo/15:0cyclo/19:0cycv8c) (PW001442); phospholipid biosynthesis CL(16:1(9Z)/15:0cyclo/16:0/16:1(9Z)) (PW001449); phospholipid biosynthesis CL(16:1(9Z)/15:0cyclo/16:1(9Z)/14:0) (PW001450); phospholipid biosynthesis CL(16:1(9Z)/15:0cyclo/16:1(9Z)/15:0cyclo) (PW001451); phospholipid biosynthesis CL(16:1(9Z)/15:0cyclo/16:1(9Z)/16:0) (PW001452); phospholipid biosynthesis CL(16:1(9Z)/15:0cyclo/16:1(9Z)/16:1(9Z)) (PW001453); phospholipid biosynthesis CL(16:1(9Z)/15:0cyclo/16:1(9Z)/18:1(9Z)) (PW001455); phospholipid biosynthesis CL(16:1(9Z)/15:0cyclo/16:1(9Z)/19:0cycv8c) (PW001456); phospholipid biosynthesis CL(16:1(9Z)/15:0cyclo/17:0cycw7c/15:0cyclo) (PW001457); phospholipid biosynthesis CL(16:1(9Z)/15:0cyclo/17:0cycw7c/16:1(9Z)) (PW001458); phospholipid biosynthesis CL(16:1(9Z)/15:0cyclo/17:0cycw7c/17:0cycw7c) (PW001459); phospholipid biosynthesis CL(16:1(9Z)/15:0cyclo/18:1(9Z)/15:0cyclo) (PW001460); phospholipid biosynthesis CL(16:1(9Z)/15:0cyclo/18:1(9Z)/16:1(9Z)) (PW001461); phospholipid biosynthesis CL(16:1(9Z)/15:0cyclo/18:1(9Z)/18:1(9Z)) (PW001462); phospholipid biosynthesis CL(16:1(9Z)/15:0cyclo/19:0cycv8c/15:0cyclo) (PW001463); phospholipid biosynthesis CL(16:1(9Z)/15:0cyclo/19:0cycv8c/16:1(9Z)) (PW001468); phospholipid biosynthesis CL(16:1(9Z)/15:0cyclo/19:0cycv8c/19:0cycv8c) (PW001469); phospholipid biosynthesis CL(16:1(9Z)/16:0/14:0/14:0) (PW001470); phospholipid biosynthesis CL(16:1(9Z)/16:0/14:0/16:0) (PW001471); phospholipid biosynthesis CL(16:1(9Z)/16:0/14:0/16:1(9Z)) (PW001472); phospholipid biosynthesis CL(16:1(9Z)/16:0/16:0/14:0) (PW001477); phospholipid biosynthesis CL(16:1(9Z)/16:0/16:0/17:0cycw7c) (PW001478); phospholipid biosynthesis CL(16:1(9Z)/16:0/16:0/18:1(9Z)) (PW001479); phospholipid biosynthesis CL(16:1(9Z)/16:0/16:0/19:0cycv8c) (PW001480); phospholipid biosynthesis CL(16:1(9Z)/16:0/16:1(9Z)/14:0) (PW001481); phospholipid biosynthesis CL(16:1(9Z)/16:0/16:1(9Z)/16:0) (PW001486); phospholipid biosynthesis CL(16:1(9Z)/16:0/16:1(9Z)/16:1(9Z)) (PW001487); phospholipid biosynthesis CL(16:1(9Z)/16:0/16:1(9Z)/17:0cycw7c) (PW001488); phospholipid biosynthesis CL(16:1(9Z)/16:0/16:1(9Z)/18:1(9Z)) (PW001489); phospholipid biosynthesis CL(16:1(9Z)/16:0/16:1(9Z)/19:0cycv8c) (PW001490); phospholipid biosynthesis CL(16:1(9Z)/16:0/17:0cycw7c/16:0) (PW001491); phospholipid biosynthesis CL(16:1(9Z)/16:0/17:0cycw7c/16:1(9Z)) (PW001496); phospholipid biosynthesis CL(16:1(9Z)/16:0/17:0cycw7c/17:0cycw7c) (PW001497); phospholipid biosynthesis CL(16:1(9Z)/16:0/18:1(9Z)/16:0) (PW001501); phospholipid biosynthesis CL(16:1(9Z)/16:0/18:1(9Z)/16:1(9Z)) (PW001503); phospholipid biosynthesis CL(16:1(9Z)/16:0/18:1(9Z)/18:1(9Z)) (PW001504); phospholipid biosynthesis CL(16:1(9Z)/16:0/19:0cycv8c/16:0) (PW001505); phospholipid biosynthesis CL(16:1(9Z)/16:0/19:0cycv8c/16:1(9Z)) (PW001508); phospholipid biosynthesis CL(16:1(9Z)/16:0/19:0cycv8c/19:0cycv8c) (PW001509); phospholipid biosynthesis CL(16:1(9Z)/16:1(9Z)/14:0/14:0) (PW001510); phospholipid biosynthesis CL(16:1(9Z)/16:1(9Z)/14:0/15:0cyclo) (PW001511)